Organism: Homo sapiens
Source: CollecTRI2
Regulator class: candidate transcription cofactor
Content: signed links from curated resources and from text mining of abstracts (ExTRI2); counts in brackets are statements of an increase or a decrease

Activated targets (12):
- ABCB1 (ATP binding cassette subfamily B member 1): ExTRI2; PMID 34093820
- ASCL1 (achaete-scute family bHLH transcription factor 1): ExTRI2; PMID 32376950
- BAX (BCL2 associated X, apoptosis regulator): ExTRI2; PMID 37944015
- CASP3 (caspase 3): ExTRI2; PMID 31957856
- DMP1 (dentin matrix acidic phosphoprotein 1): ExTRI2; PMID 36520568
- DSP (desmoplakin): ExTRI2; PMID 36520568
- FABP4 (fatty acid binding protein 4): ExTRI2; PMID 23996200
- IL1B (interleukin 1 beta): ExTRI2; PMID 37944015
- SLIT2 (slit guidance ligand 2): ExTRI2; PMID 24973690
- SNAI1 (snail family transcriptional repressor 1): ExTRI2 (4 up, 1 down); PMID 35875099, 23624843, 33046030, 22745173, 17072303
- TGIF1 (TGFB induced factor homeobox 1): ExTRI2; PMID 26522669
- TNF (tumor necrosis factor): ExTRI2; PMID 37944015

Repressed targets (27):
- NR4A2 (nuclear receptor subfamily 4 group A member 2): ExTRI2; PMID 30176346
- BMP2 (bone morphogenetic protein 2): ExTRI2; PMID 19737815
- BMP4 (bone morphogenetic protein 4): ExTRI2; PMID 19737815
- JUN (Jun proto-oncogene, AP-1 transcription factor subunit): ExTRI2; PMID 31957856
- CTNNB1 (catenin beta 1): ExTRI2 (4 up, 18 down); PMID 23996200, 30825095, 20300119, 31957856, 30088857, 37926983, 34401997, 18372914 and 20 more
- MYC (MYC proto-oncogene, bHLH transcription factor): ExTRI2 (1 up, 3 down); PMID 24299953, 31957856, 32597418, 32268564
- LEF1 (lymphoid enhancer binding factor 1): ExTRI2; PMID 25866367
- SOX10 (SRY-box transcription factor 10): ExTRI2; PMID 34401997
- CXXC5 (CXXC finger protein 5): ExTRI2; PMID 32801759
- LYVE1 (lymphatic vessel endothelial hyaluronan receptor 1): ExTRI2 (0 up, 2 down); PMID 38158447
- KRT1 (keratin 1): ExTRI2; PMID 24658506
- CCND1 (cyclin D1): ExTRI2 (1 up, 1 down); PMID 31957856, 32268564
- IL6 (interleukin 6): ExTRI2 (1 up, 2 down); PMID 38158447, 37944015
- LGR5 (leucine rich repeat containing G protein-coupled receptor 5): ExTRI2; PMID 25866367
- EDNRB (endothelin receptor type B): ExTRI2; PMID 34401997
- EDN3 (endothelin 3): ExTRI2; PMID 34401997
- WNT2 (Wnt family member 2): ExTRI2; PMID 34401997
- NEUROG2 (neurogenin 2): ExTRI2; PMID 30176346
- CEBPA (CCAAT enhancer binding protein alpha): ExTRI2 (1 up, 1 down); PMID 37429144, 30279163
- NEUROD1 (neuronal differentiation 1): ExTRI2; PMID 30176346
- PYGO2 (pygopus family PHD finger 2): ExTRI2; PMID 35707871
- CDH1 (cadherin 1): ExTRI2; PMID 29534875
- PITX3 (paired like homeodomain 3): ExTRI2; PMID 30176346
- BMPR1A (bone morphogenetic protein receptor type 1A): ExTRI2; PMID 37191048
- TCF4 (transcription factor 4): ExTRI2 (0 up, 2 down); PMID 31957856, 25866367
- BCL2 (BCL2 apoptosis regulator): ExTRI2 (0 up, 2 down); PMID 31957856, 37944015
- PPARG (peroxisome proliferator activated receptor gamma): ExTRI2 (1 up, 1 down); PMID 37429144, 30279163

Targets with no sign in the literature, given a negative sign by the database's default rules (6):
- CD274 (CD274 molecule): ExTRI2; PMID 33471184
- KIT (KIT proto-oncogene, receptor tyrosine kinase): ExTRI2; PMID 31907221
- SOX9 (SRY-box transcription factor 9): ExTRI2; PMID 36931279
- SMAD7 (SMAD family member 7): ExTRI2; PMID 27188720
- TP53 (tumor protein p53): ExTRI2; PMID 26375870
- RAP1B (RAP1B, member of RAS oncogene family): ExTRI2; PMID 28520221

Regulator: AXIN2 (axin 2)
